L-lysine biosynthesis via DAP pathway in Thermotoga maritima (strain ATCC 43589 / DSM 3109 / JCM 10099 / NBRC 100826 / MSB8)

Class: Amino-acid biosynthesis

Sub-pathway: (S)-tetrahydrodipicolinate from L-aspartate
Step 3 of 4: 4-hydroxy-tetrahydrodipicolinate synthase, gene dapA (TM_1521), UniProt Q9X1K9, EC 4.3.3.7
  L-aspartate 4-semialdehyde + pyruvate = (2S,4S)-4-hydroxy-2,3,4,5-tetrahydrodipicolinate + H2O + H(+) [RHEA:34171]
  Regulation: Is not inhibited by (S)-lysine, in contrast to E.coli DapA.
  Location: Cytoplasm
  Evidence for the pathway: by sequence model
Step 4 of 4: 4-hydroxy-tetrahydrodipicolinate reductase, gene dapB (TM_1520), UniProt Q9X1K8, EC 1.17.1.8
  (S)-2,3,4,5-tetrahydrodipicolinate + NAD(+) + H2O = (2S,4S)-4-hydroxy-2,3,4,5-tetrahydrodipicolinate + NADH + H(+) [RHEA:35323]
  (S)-2,3,4,5-tetrahydrodipicolinate + NADP(+) + H2O = (2S,4S)-4-hydroxy-2,3,4,5-tetrahydrodipicolinate + NADPH + H(+) [RHEA:35331]
  Regulation: Is inhibited by high concentrations of NADH.
  Location: Cytoplasm
  Evidence for the pathway: by sequence model

Sub-pathway: LL-2,6-diaminopimelate from (S)-tetrahydrodipicolinate (acetylase route)
Step 1 of 3: 2,3,4,5-tetrahydropyridine-2,6-dicarboxylate N-acetyltransferase, gene dapH (TM_1519), UniProt Q9X1K7, EC 2.3.1.89
  (S)-2,3,4,5-tetrahydrodipicolinate + acetyl-CoA + H2O = L-2-acetamido-6-oxoheptanedioate + CoA [RHEA:13085]
  Function: Catalyzes the transfer of an acetyl group from acetyl-CoA to tetrahydrodipicolinate.
  Evidence for the pathway: by sequence model

Sub-pathway: DL-2,6-diaminopimelate from LL-2,6-diaminopimelate
Step 1 of 1: Diaminopimelate epimerase, gene dapF (TM_1522), UniProt Q9X1L0, EC 5.1.1.7
  (2S,6S)-2,6-diaminopimelate = meso-2,6-diaminopimelate [RHEA:15393] PMID:30548096
  Location: Cytoplasm
  Function: Catalyzes the stereoinversion of LL-2,6-diaminopimelate (L,L-DAP) to meso-diaminopimelate (meso-DAP), a precursor of L-lysine and an essential component of the bacterial peptidoglycan (PubMed:30548096). Also catalyzes the racemization of certain amino acids, including Lys, with low efficiency (PubMed:30548096).
  Evidence for the pathway: curator inference (PMID:30548096)

Sub-pathway: L-lysine from DL-2,6-diaminopimelate
Step 1 of 1: Diaminopimelate decarboxylase, gene lysA (TM_1517), UniProt Q9X1K5, EC 4.1.1.20
  meso-2,6-diaminopimelate + H(+) = L-lysine + CO2 [RHEA:15101]
  Cofactors: pyridoxal 5'-phosphate
  Evidence for the pathway: by sequence model
